2-deoxy-D-ribose 1-phosphate degradation in Clostridium botulinum (strain Hall / ATCC 3502 / NCTC 13319 / Type A)

Class: Carbohydrate degradation

Sub-pathway: D-glyceraldehyde 3-phosphate and acetaldehyde from 2-deoxy-alpha-D-ribose 1-phosphate
Step 2 of 2: Deoxyribose-phosphate aldolase, gene deoC (CBO1563), UniProt A5I237, EC 4.1.2.4
  2-deoxy-D-ribose 5-phosphate = D-glyceraldehyde 3-phosphate + acetaldehyde [RHEA:12821]
  Location: Cytoplasm
  Function: Catalyzes a reversible aldol reaction between acetaldehyde and D-glyceraldehyde 3-phosphate to generate 2-deoxy-D-ribose 5-phosphate.
  Evidence for the pathway: by sequence model
